A KEGG ortholog group

Diseases
* PEHO syndrome (H02252)

Functional classification
* KEGG Orthology (KO) > Brite Hierarchies > Protein families: genetic information processing > Ribosome biogenesis
* Ribosome biogenesis > Eukaryotic type > Pre-60S particles > Other pre-60S particles

This ortholog is zinc finger HIT domain-containing protein 3.
KEGG ortholog K23309
Symbol: ZNHIT3

Genes in model organisms
* Homo sapiens (human): ZNHIT3
* Mus musculus (house mouse): Znhit3
* Drosophila melanogaster (fruit fly): CG8204
* Saccharomyces cerevisiae (budding yeast): HIT1
* Arabidopsis thaliana (thale cress): AT4G28820
* Rattus norvegicus (rat): Znhit3
* Danio rerio (zebrafish): znhit3
* Schizosaccharomyces pombe (fission yeast): hit1
* Oryza sativa japonica (Japanese rice): 4327428

References
* Iwahashi H et al. Thyroid hormone receptor interacting protein 3 (trip3) is a novel coactivator of hepatocyte nuclear factor-4alpha. Diabetes 51:910-4 (2002) doi:10.2337/diabetes.51.4.910
